MNXR156466: Lipopolysaccharide with a very long O-antigenconsisting of 15 repeat unitsgroup O:11 export

Reaction: Extracellular lipopolysaccharide group O:11 with a very long O antigen polysaccharide [side 1] = Extracellular lipopolysaccharide group O:11 with a very long O antigen polysaccharide [side 2]
Mass and charge balanced. Transport between compartments.
Compounds:
- Extracellular lipopolysaccharide group O:11 with a very long O antigen polysaccharide (MNXM1092080; biggM:LPS11_VL)

The same reaction in each source database:
- BiGG EX_LPS11_VL_e (Lipopolysaccharide with a very long O-antigenconsisting of 15 repeat unitsgroup O:11 export): Extracellular lipopolysaccharide group O:11 with a very long O antigen polysaccharide [model boundary] = Extracellular lipopolysaccharide group O:11 with a very long O antigen polysaccharide [extracellular]
- BiGG LPS11TVL (Lipopolysaccharide with very long O-antigen consisting of 100 repeat units group O:11 lpt translocase via ATP binding cassette): Extracellular lipopolysaccharide group O:11 with a very long O antigen polysaccharide [extracellular] = Extracellular lipopolysaccharide group O:11 with a very long O antigen polysaccharide [periplasm]
